YNR064C (SGD:S000005347)
Organism: Saccharomyces cerevisiae S288C
Type: Gene Ontology causal activity model

Annotated activities:
- YNR064C has epoxide hydrolase activity [direct assay: PMID 15769598]
- YNR064C acts in epoxide metabolic process [direct assay: PMID 15769598]
Other statements:
- YNR064C has no recorded location [no data found: GO_REF:0000015]